MNXR178874: TRANS-RXNAVI-26524.ce.brachyexp.CPD-5582_CPD-5582

Reaction: PMF [side 1] + sucralose [side 1] = PMF [side 2] + sucralose [side 2]
Mass and charge balanced. Transport between compartments.
Compounds:
- PMF (MNXM01; mnx:PMF), H, charge 1, SMILES [H+]
- sucralose (MNXM740680; chebi:32159), C12H19Cl3O8, charge 0, SMILES OC[C@H]1O[C@H](O[C@]2(CCl)O[C@H](CCl)[C@@H](O)[C@@H]2O)[C@H](O)[C@@H](O)[C@H]1Cl

The same reaction in each source database:
- ModelSEED rxn29588 (TRANS-RXNAVI-26524.ce.brachyexp.CPD-5582_CPD-5582): H+ [outside] + Sucralose [outside] = H+ [inside] + Sucralose [inside]
